Regulon: CggR regulon
Organism: Staphylococcus capitis SK14
Source: RegPrecise 3
Regulator type: Transcription factor
Regulation mode: repressor
Size: 6 genes in 1 operons
Method: comparative genomics reconstruction; positions are relative to the first gene's start codon
Biological process: Glycolysis
Effector: Fructose-1,6-diphosphate
Regulator family: SorC
Regulator locus tag: STACA0001_0256
Regulog: CggR - Staphylococcaceae

Regulated operons:
- cggR-gap-pgk-tpiA-pgm-eno. Site: TTTTGTCCCAGGTGGGACTTAA at -91 (score 6.7). Genes: cggR (STACA0001_0256): Transcriptional regulator of central glycolytic gene, SorC family; gap (STACA0001_0255): NAD-dependent glyceraldehyde-3-phosphate dehydrogenase (EC 1.2.1.12); pgk (STACA0001_0254): Phosphoglycerate kinase (EC 2.7.2.3); tpiA (STACA0001_0253): Triosephosphate isomerase (EC 5.3.1.1); pgm (STACA0001_0252): 2,3-bisphosphoglycerate-independent phosphoglycerate mutase (EC 5.4.2.1); eno (STACA0001_0251): Enolase (EC 4.2.1.11).
